Pathway figure: Model for the role of Fra1 and Tsa1 in the MVS pathway
Paper: Genetic Dissection of a Mitochondria-Vacuole Signaling Pathway in Yeast Reveals a Link between Chronic Oxidative Stress and Vacuolar Iron Transport. Liangtao Li, et al. J Biol Chem. 2010 Apr 2;285(14):10232-10242. PMC2856228, F11

Caption: Model for the role of Fra1 and Tsa1 in the MVS pathway. Deletion of mitochondrial iron transporter MRS3 and MRS4 results in the generation of oxygen radicals (O−), which signals to increase vacuolar transporter Ccc1 activity. Ccc1 imports more iron into the vacuole, giving rise to less iron in the cytosol. Low cytosolic iron promotes more oxidative damage. Fra1 affects the Ccc1 response to mitochondrial-induced oxidant damage by binding to Tsa1 and reducing oxidants.
